# (Glc)2 (S)2
KEGG glycan G09220

[Properties]
- Mass: 502.4
- Composition: (Glc)2 (S)2

[Cross-references]
- CCSD
- GlyTouCan: G08307TY
- JCGGDB: JCGG-STR014569
